Pathway: gluconeogenesis
Organism: Pelodictyon phaeoclathratiforme (strain DSM 5477 / BU-1)

Class: Carbohydrate biosynthesis

Member: Triosephosphate isomerase, gene tpiA (Ppha_1779), UniProt B4SBF7, EC 5.3.1.1
  D-glyceraldehyde 3-phosphate = dihydroxyacetone phosphate [RHEA:18585]
  Location: Cytoplasm
  Evidence for the pathway: by sequence model
